Curated chemical-gene interactions, Comparative Toxicogenomics Database
Organism: Rattus norvegicus

Interactions in context:
- the compound inhibits the reaction [Streptozocin results in increased activity of CAT protein] (PMID 34352274)

Effects on cell and tissue processes:
- the compound inhibits the reaction [[Streptozocin affects glutathione metabolic process] which results in decreased abundance of Glutathione], in Hippocampus (PMID 34352274)
- the compound inhibits the reaction [[Streptozocin affects lipid catabolic process] which results in increased abundance of Lipid Peroxides], in Hippocampus (PMID 34352274)
- the compound inhibits the reaction [Streptozocin results in decreased locomotory exploration behavior] (PMID 34352274)
- the compound inhibits the reaction [Streptozocin results in decreased swimming behavior] (PMID 34352274)

Compound: myrsinoic acid B (MeSH C468150)
